# The MamG (LG)4 repeat (MamG) Family (TC 9.B.95)

Transporter Classification Database family. Class 9: Incompletely Characterized Transport Systems; subclass 9.B: Putative transport proteins.

These MamG proteins and their homologues (including MamD, Mms5 and Mms6) are usually encoded within magnetosome islands. They always possess a transmembrane domain with 2 TMSs including the well conserved (LG)4 repeat. They are very glycine-rich as are all of its homologues. Almost all are from magnetotactic bacteria.